(2S)-2-Isopropyl-3-oxosuccinate
KEGG compound C04236
Also called: 3-Carboxy-4-methyl-2-oxopentanoate; 2-Oxo-4-methyl-3-carboxypentanoate

## Properties
  Formula: C7H10O5
  Exact mass: 174.0528
  Mol weight: 174.15

## Reactions
  4-Methyl-2-oxopentanoate + CO2 <=> (2S)-2-Isopropyl-3-oxosuccinate (R01652, EC 1.1.1.85)
  (2R,3S)-3-Isopropylmalate + NAD+ <=> (2S)-2-Isopropyl-3-oxosuccinate + NADH + H+ (R04426, EC 1.1.1.85)

## Pathways
  Valine, leucine and isoleucine biosynthesis (map00290)
  Metabolic pathways (map01100)
  Biosynthesis of secondary metabolites (map01110)
  2-Oxocarboxylic acid metabolism (map01210)

## Cross-references
  PubChem: 6905
  ChEBI: 1467
  J-GLOBAL: J2.747.832H
